Organism: Homo sapiens
Source: TRRUST v2
Content: regulatory links found by sentence-based text mining and checked by hand

Activated targets (1):
- CDKN2A (cyclin dependent kinase inhibitor 2A): PMID 14604992

Repressed targets (1):
- CD44 (CD44 molecule (IN blood group)): PMID 14604992

Transcription factor: SMARCB1 (SWI/SNF related BAF chromatin remodeling complex subunit B1)
